Regulation of angiogenesis enabled by amot, lpar1/4, rnf146, tnksa, tnksb, and ddi2 Drer
GO-CAM causal activity model. Organism: Danio rerio.

Activities:
1. activity of amot [mutant phenotype: PMID 37350545]
   is causally upstream of or within regulation of angiogenesis [mutant phenotype: PMID 37350545]
2. activity of lpar1 [genetic interaction: PMID 37350545]
   is causally upstream of or within regulation of angiogenesis [genetic interaction: PMID 37350545]
3. activity of lpar4 [genetic interaction: PMID 37350545]
   is causally upstream of or within regulation of angiogenesis [genetic interaction: PMID 37350545]
4. activity of tnksa [genetic interaction: PMID 37350545]
   is causally upstream of or within regulation of angiogenesis [genetic interaction: PMID 37350545]
5. activity of tnksb [genetic interaction: PMID 37350545]
   is causally upstream of or within regulation of angiogenesis [genetic interaction: PMID 37350545]
6. activity of rnf146 [mutant phenotype: PMID 37350545]
   is causally upstream of or within regulation of angiogenesis [mutant phenotype: PMID 37350545]
7. activity of ddi2 [mutant phenotype: PMID 37350545]
   is causally upstream of or within regulation of angiogenesis [mutant phenotype: PMID 37350545]

Gene products: amot, ddi2, lpar1, lpar4, rnf146, tnksa, tnksb